Alanine, aspartate and glutamate metabolism in Yarrowia lipolytica CLIB122
Subsystem of OptFlux repository model iYali4, a genome-scale metabolic model of Yarrowia lipolytica CLIB122. It holds 12 reactions and 10 genes.

1. 1-pyrroline-5-carboxylate dehydrogenase (12), EC 1.5.1.12
   1-pyrroline-5-carboxylate_C5H6NO2 + 2 H2O_H2O + NAD_C21H27N7O14P2 <-> H+_p+1 + L-glutamate_C5H9NO4 + NADH_C21H29N7O14P2  (mitochondrion)
   Genes: YALI0B09647g

2. aspartate transaminase (217), EC 2.6.1.1
   2-oxoglutarate_C5H6O5 + L-aspartate_C4H7NO4 <-> L-glutamate_C5H9NO4 + oxaloacetate_C4H4O5  (mitochondrion)
   Genes: YALI0B02178g or YALI0F29337g

3. L-alanine transaminase (674), EC 2.6.1.2
   2-oxoglutarate_C5H6O5 + L-alanine_C3H7NO2 <-> pyruvate_C3H4O3 + L-glutamate_C5H9NO4  (mitochondrion)
   Genes: YALI0D06325g

4. alanine glyoxylate aminotransferase (156), EC 2.6.1.44
   L-alanine_C3H7NO2 + glyoxylate_C2H2O3 -> pyruvate_C3H4O3 + L-glycine_C2H5NO2  (cytoplasm)
   Genes: YALI0E16643g

5. aspartate transaminase (218), EC 2.6.1.1
   2-oxoglutarate_C5H6O5 + L-aspartate_C4H7NO4 <-> L-glutamate_C5H9NO4 + oxaloacetate_C4H4O5  (peroxisome)
   Genes: YALI0B02178g or YALI0F29337g

6. asparagine synthase (glutamine-hydrolysing) (211), EC 6.3.5.4
   H2O_H2O + L-glutamine_C5H10N2O3 + ATP_C10H16N5O13P3 + L-aspartate_C4H7NO4 -> H+_p+1 + L-glutamate_C5H9NO4 + AMP_C10H14N5O7P + diphosphate_H4O7P2 + L-asparagine_C4H8N2O3  (cytoplasm)
   Genes: YALI0A13387g

7. glutamate dehydrogenase (NADP) (471), EC 1.4.1.4
   H+_p+1 + ammonium_H3N + NADPH_C21H30N7O17P3 + 2-oxoglutarate_C5H6O5 -> H2O_H2O + NADP(+)_C21H28N7O17P3 + L-glutamate_C5H9NO4  (cytoplasm)
   Genes: YALI0F17820g

8. glutamate dehydrogenase (NAD) (470), EC 1.4.1.2
   H2O_H2O + L-glutamate_C5H9NO4 + NAD_C21H27N7O14P2 -> H+_p+1 + ammonium_H3N + 2-oxoglutarate_C5H6O5 + NADH_C21H29N7O14P2  (cytoplasm)
   Genes: YALI0E09603g

9. glutamate synthase (NADH2) (472), EC 1.4.1.14
   H+_p+1 + 2-oxoglutarate_C5H6O5 + NADH_C21H29N7O14P2 + L-glutamine_C5H10N2O3 -> 2 L-glutamate_C5H9NO4 + NAD_C21H27N7O14P2  (cytoplasm)
   Genes: YALI0B19998g

10. aspartate transaminase (216), EC 2.6.1.1
   2-oxoglutarate_C5H6O5 + L-aspartate_C4H7NO4 <-> L-glutamate_C5H9NO4 + oxaloacetate_C4H4O5  (cytoplasm)
   Genes: YALI0B02178g or YALI0F29337g

11. glutamine synthetase (476), EC 6.3.1.2
   ammonium_H3N + L-glutamate_C5H9NO4 + ATP_C10H16N5O13P3 -> H+_p+1 + phosphate_H3O4P + L-glutamine_C5H10N2O3 + ADP_C10H15N5O10P2  (cytoplasm)
   Genes: YALI0F00506g

12. glutaminase (475), EC 3.5.1.2
   H2O_H2O + L-glutamine_C5H10N2O3 -> ammonium_H3N + L-glutamate_C5H9NO4  (cytoplasm)